Reaction: NADH (MNXM10) + H(+) (MNXM1) + Cobalt-precorrin 6 (MNXM736810) = cobalt-precorrin-6B (MNXM733198) + NAD(+) (MNXM8)
Mass and charge balanced.
Compounds:
- NADH (MNXM10; chebi:57945), C21H27N7O14P2, charge -2, SMILES NC(=O)C1=CN([C@@H]2O[C@H](COP(=O)([O-])OP(=O)([O-])OC[C@H]3O[C@@H](N4C=NC5=C4N=CN=C5N)[C@H](O)[C@@H]3O)[C@@H](O)[C@H]2O)C=CC1
- H(+) (MNXM1; mnx:PROTON), H, charge 1, SMILES [H+]
- Cobalt-precorrin 6 (MNXM736810; seedM:cpd08372), C44H45CoN4O16, charge -7, SMILES C[C@]1(CC(=O)[O-])C(CCC(=O)[O-])=C2C[C@@]3(C)C(=CC(=O)[O-])C(CCC(=O)[O-])=C4CC5=[N+]6C(=C(CC(=O)[O-])[C@@]5(C)CCC(=O)[O-])[C@]5(C)N7C(=CC1=[N+]2[Co-2]76[NH+]43)[C@@H](CCC(=O)[O-])[C@]5(C)CC(=O)[O-]
- cobalt-precorrin-6B (MNXM733198; metacycM:CPD-9044), C44H47CoN4O16, charge -7, SMILES C[C@]1(CC(=O)[O-])C(CCC(=O)[O-])=C2C[C@@]3(C)C(CC(=O)[O-])=C(CCC(=O)[O-])C4=[N+]3[Co-2]35N6C(=CC1=[N+]23)[C@@H](CCC(=O)[O-])[C@](C)(CC(=O)[O-])[C@]6(C)[C@H]1[C@H](CC(=O)[O-])[C@@](C)(CCC(=O)[O-])C(=[N+]15)C4
- NAD(+) (MNXM8; chebi:57540), C21H26N7O14P2, charge -1, SMILES NC(=O)C1=CC=C[N+]([C@@H]2O[C@H](COP(=O)([O-])OP(=O)([O-])OC[C@H]3O[C@@H](N4C=NC5=C4N=CN=C5N)[C@H](O)[C@@H]3O)[C@@H](O)[C@H]2O)=C1

The same reaction in each source database:
- MetaCyc: cobalt-precorrin-6B + NAD+ <= cobalt-precorrin-6A + NADH

Names: cobalt-precorrin-6A reductase
EC numbers: 1.3.1.106 (cobalt-precorrin-6A reductase)
Source identifiers: MetaCyc RXN-8765
MetaNetX MNXR122472
